Ketamine
Equus caballus, Comparative Toxicogenomics Database, MeSH D007649

Interactions in context:
- Clopidogrel inhibits the reaction [CYP2B6 protein results in decreased methylation of Ketamine] (PMID 23142468)
- CYP2B6 protein results in decreased methylation of Ketamine (PMID 23142468)
- CYP3A94 protein results in increased metabolism of Ketamine (PMID 29614330)
- Medetomidine inhibits the reaction [CYP3A94 protein results in increased metabolism of Ketamine] (PMID 29614330)
- CYP3A95 protein results in increased metabolism of Ketamine (PMID 29614330)
- CYP3A97 protein results in increased metabolism of Ketamine (PMID 29614330)
- Medetomidine inhibits the reaction [CYP3A97 protein results in increased metabolism of Ketamine] (PMID 29614330)
- Ketamine inhibits the reaction [Lipopolysaccharides results in increased expression of IL6 protein] (PMID 15720977)
- Ketamine inhibits the reaction [Lipopolysaccharides results in increased expression of TNF protein] (PMID 15720977)

Effects on cell and tissue processes:
- [CYP3A94 protein results in increased oxidative demethylation] which results in decreased methylation of Ketamine, in Cell-Free System (PMID 29614330)
- [CYP3A95 protein results in increased oxidative demethylation] which results in decreased methylation of Ketamine, in Cell-Free System (PMID 29614330)
- [CYP3A97 protein results in increased oxidative demethylation] which results in decreased methylation of Ketamine, in Cell-Free System (PMID 29614330)
- [Diazepam results in decreased oxidative demethylation] which results in decreased methylation of Ketamine, in Microsomes, Liver (PMID 29614330)
- Medetomidine inhibits the reaction [[CYP3A94 protein results in increased oxidative demethylation] which results in decreased methylation of Ketamine], in Cell-Free System (PMID 29614330)
- Medetomidine inhibits the reaction [[CYP3A97 protein results in increased oxidative demethylation] which results in decreased methylation of Ketamine], in Cell-Free System (PMID 29614330)
- [Diazepam results in decreased xenobiotic metabolic process] which results in decreased metabolism of Ketamine, in Microsomes, Liver (PMID 29614330)
